Pathway figure: Selective Inhibition of Heparan Sulphate and Not Chondroitin Sulphate Biosynthesis by a Small, Soluble Competitive Inhibitor
Paper: Selective Inhibition of Heparan Sulphate and Not Chondroitin Sulphate Biosynthesis by a Small, Soluble Competitive Inhibitor. Marissa L. Maciej-Hulme, et al. Int J Mol Sci. 2021 Jul;22(13):6988. PMC8269443, F1

Caption: (A) Structure of tetra-acetylated N-azidoacetylgalactosamine. (B) Schematic of biological azido sugar precursor production for GAG synthesis. Ac4GalNAz travels across the cell membrane and enters the cytoplasm. Endogenous deacetylases remove the acetyl protective groups leaving GalNAz, ready to enter the GalNAc salvage pathway. After a cascade of enzymes, both UDP-GalNAz and UDP-GlcNAz are produced, which target CS/DS and potentially HS biosynthesis respectively.
